microRNA: cel-miR-1-3p
Species: Caenorhabditis elegans
Database: miRTarBase
Content: experimentally tested microRNA to target interactions; genes are those of the organism named

Repressed targets with strong evidence (3):
- unc-29 (Acetylcholine receptor subunit beta-type unc-29): GFP reporter assay, Immunoblot, Immunofluorescence (site UCAAACUGUUUACAUUUUU, UGAAUAUGGUUCUUUAAUUCAA); PMID 18510933
- unc-63 (Acetylcholine receptor subunit alpha-type unc-63): GFP reporter assay, Immunoblot, Immunofluorescence (site UGCAUCAAUCAGUUUUACAUUCCA, UAGACUUCGUGUACAUUUUCU); PMID 18510933
- mef-2 (MEF2 transcription factor homolog): GFP reporter assay; Other, GFP reporter assay; PMID 26669440, 18510933

Tested and not found to be a functional target (1):
- unc-38 (Acetylcholine receptor subunit alpha-type unc-38): GFP reporter assay, Immunoblot, Immunofluorescence; PMID 18510933
